Chlorine (part 1 of 2)
Rattus norvegicus, Comparative Toxicogenomics Database, MeSH D002713

Chlorine results in decreased expression of mRNA:
- Acsl1, Adgrl1, Ager, Aqp3, Arhgap35, Atp1a1, Atp2a3, Ca3, Cartpt, Cckbr, Cd4, Cox8b, Csnk1g1, Cxcl10, Cyp2c11, Cyp2c23, Cyp4a3, Cyp4f4, Ddc, F2, Fabp1, Fgf10, Fgf2, Fos, Gabbr1, Galr1, Ghr, Gnao1, Gsta4, Gstm2, Hmgcs2, HSD3B, Hsd3b1, Id2, Igfbp3, Il1rl1, Jun, Kcnj4, Lcat, Lipc, Mgst1, Mtnr1a, Nfkbia, Nr2c2, Nr4a1, Ntsr2, Oprk1, Pi4ka, Plpp1, Ptprr, S1pr2, Scn2b, Scp2, Sgk1, Slc10a1, Slco1a1, Slco1a4, Sult1b1, Syt11, Tk1, Tyms (PMID 18636392)

Chlorine results in increased expression of mRNA:
- Abcb1b, Akr1a1, Amacr, Anxa2, Anxa3, Arf5, Arf6, Cast, Ccnc, Cdkn1a, Chrna1, Cpt1b, Crhr2, Csf3, Csrp3, Ctsl, Cyp19a1, Gnaz, Gpx3, Gpx5, Grk3, Gss, Gstk1, Gstp1, Hprt1, Jup, Lyn, Map2k1, Mcpt1, Myo1b, Nell2, Or7d11, Pdia4, Phb1, Psma3l, Psmb4, Psmc5, Ptafr, Ptn, Rab15, Rab1a, Rab2a, Ralgds, Rpl11, Rps19, Rps4x, Serpine1, Sv2b, Ywhag, Ywhaz (PMID 18636392)
- Nos2 (PMID 21131444)

Chlorine affects the expression of mRNA:
- Ckmt1, Kcnb1, Meox2, Nppc (PMID 18636392)

Chlorine results in decreased activity of protein:
- Nos3 (PMID 21131444)

Chlorine results in decreased expression of protein:
- Nos3 (PMID 21131444)

Interactions in context:
- [Ozone co-treated with Chlorine] results in decreased expression of ABCB1B mRNA (PMID 18636392)
- [Ozone co-treated with Chlorine] results in decreased expression of ABCC1 mRNA (PMID 18636392)
- [Ozone co-treated with Chlorine] results in increased expression of ACADM mRNA (PMID 18636392)
- [Ozone co-treated with Chlorine] affects the expression of ACOT7 mRNA (PMID 18636392)
- [Ozone co-treated with Chlorine] affects the expression of ACSL1 mRNA (PMID 18636392)
- [Ozone co-treated with Chlorine] results in decreased expression of ACVR1 mRNA (PMID 18636392)
- [Ozone co-treated with Chlorine] results in increased expression of ADCY2 mRNA (PMID 18636392)
- [Ozone co-treated with Chlorine] affects the expression of ADCY3 mRNA (PMID 18636392)
- [Ozone co-treated with Chlorine] affects the expression of ADCY4 mRNA (PMID 18636392)
- [Ozone co-treated with Chlorine] results in increased expression of ADCY5 mRNA (PMID 18636392)
- [Ozone co-treated with Chlorine] results in increased expression of ADCY8 mRNA (PMID 18636392)
- [Ozone co-treated with Chlorine] results in increased expression of ADGRL1 mRNA (PMID 18636392)
- [Ozone co-treated with Chlorine] results in increased expression of ADORA3 mRNA (PMID 18636392)
- [Ozone co-treated with Chlorine] results in increased expression of ADRA2C mRNA (PMID 18636392)
- [Ozone co-treated with Chlorine] affects the expression of ADRB2 mRNA (PMID 18636392)
- [Ozone co-treated with Chlorine] results in increased expression of AGER mRNA (PMID 18636392)
- [Ozone co-treated with Chlorine] results in decreased expression of AKR1A1 mRNA (PMID 18636392)
- [Ozone co-treated with Chlorine] results in increased expression of AKT1 mRNA (PMID 18636392)
- [Ozone co-treated with Chlorine] results in decreased expression of AKT2 mRNA (PMID 18636392)
- [Ozone co-treated with Chlorine] results in increased expression of ALDOC mRNA (PMID 18636392)
- [Ozone co-treated with Chlorine] results in increased expression of AMACR mRNA (PMID 18636392)
- [Ozone co-treated with Chlorine] results in increased expression of AMPH mRNA (PMID 18636392)
- [Ozone co-treated with Chlorine] results in decreased expression of ANXA2 mRNA (PMID 18636392)
- [Ozone co-treated with Chlorine] results in decreased expression of ANXA3 mRNA (PMID 18636392)
- [Ozone co-treated with Chlorine] results in decreased expression of ANXA4 mRNA (PMID 18636392)
- [Ozone co-treated with Chlorine] results in decreased expression of ANXA5 mRNA (PMID 18636392)
- [Ozone co-treated with Chlorine] affects the expression of APC mRNA (PMID 18636392)
- [Ozone co-treated with Chlorine] results in decreased expression of APEX1 mRNA (PMID 18636392)
- [Ozone co-treated with Chlorine] results in increased expression of APOD mRNA (PMID 18636392)
- [Ozone co-treated with Chlorine] results in decreased expression of AQP1 mRNA (PMID 18636392)
- [Ozone co-treated with Chlorine] affects the expression of AQP3 mRNA (PMID 18636392)
- [Ozone co-treated with Chlorine] results in decreased expression of ARF1 mRNA (PMID 18636392)
- [Ozone co-treated with Chlorine] results in decreased expression of ARF3 mRNA (PMID 18636392)
- [Ozone co-treated with Chlorine] results in decreased expression of ARF4 mRNA (PMID 18636392)
- [Ozone co-treated with Chlorine] results in decreased expression of ARF5 mRNA (PMID 18636392)
- [Ozone co-treated with Chlorine] affects the expression of ARF6 mRNA (PMID 18636392)
- [Ozone co-treated with Chlorine] affects the expression of ARG1 mRNA (PMID 18636392)
- [Ozone co-treated with Chlorine] results in decreased expression of ARHGAP35 mRNA (PMID 18636392)
- [Ozone co-treated with Chlorine] affects the expression of ARRB2 mRNA (PMID 18636392)
- [Ozone co-treated with Chlorine] results in decreased expression of ATF2 mRNA (PMID 18636392)
- [Ozone co-treated with Chlorine] results in decreased expression of ATP1A1 mRNA (PMID 18636392)
- [Ozone co-treated with Chlorine] results in decreased expression of ATP2A3 mRNA (PMID 18636392)
- [Ozone co-treated with Chlorine] results in decreased expression of ATP6V0C mRNA (PMID 18636392)
- [Ozone co-treated with Chlorine] results in increased expression of ATP7B mRNA (PMID 18636392)
- [Ozone co-treated with Chlorine] results in decreased expression of BAX mRNA (PMID 18636392)
- [Ozone co-treated with Chlorine] results in decreased expression of BDKRB2 mRNA (PMID 18636392)
- [Ozone co-treated with Chlorine] results in increased expression of BMP4 mRNA (PMID 18636392)
- [Ozone co-treated with Chlorine] results in increased expression of C5AR1 mRNA (PMID 18636392)
- [Ozone co-treated with Chlorine] affects the expression of CA3 mRNA (PMID 18636392)
- [Ozone co-treated with Chlorine] results in increased expression of CACNA1A mRNA (PMID 18636392)
- [Ozone co-treated with Chlorine] results in increased expression of CACNA1B mRNA (PMID 18636392)
- [Ozone co-treated with Chlorine] results in decreased expression of CACNB3 mRNA (PMID 18636392)
- [Ozone co-treated with Chlorine] affects the expression of CARTPT mRNA (PMID 18636392)
- [Ozone co-treated with Chlorine] affects the expression of CASP3 mRNA (PMID 18636392)
- [Ozone co-treated with Chlorine] results in decreased expression of CASR mRNA (PMID 18636392)
- [Ozone co-treated with Chlorine] affects the expression of CAST mRNA (PMID 18636392)
- [Ozone co-treated with Chlorine] results in increased expression of CCKBR mRNA (PMID 18636392)
- [Ozone co-treated with Chlorine] results in decreased expression of CCNC mRNA (PMID 18636392)
- [Ozone co-treated with Chlorine] results in decreased expression of CCND1 mRNA (PMID 18636392)
- [Ozone co-treated with Chlorine] results in decreased expression of CCND3 mRNA (PMID 18636392)
- [Ozone co-treated with Chlorine] results in decreased expression of CCNG1 mRNA (PMID 18636392)
- [Ozone co-treated with Chlorine] affects the expression of CD4 mRNA (PMID 18636392)
- [Ozone co-treated with Chlorine] affects the expression of CD44 mRNA (PMID 18636392)
- [Ozone co-treated with Chlorine] results in decreased expression of CD9 mRNA (PMID 18636392)
- [Ozone co-treated with Chlorine] results in increased expression of CDC25B mRNA (PMID 18636392)
- [Ozone co-treated with Chlorine] affects the expression of CDH22 mRNA (PMID 18636392)
- [Ozone co-treated with Chlorine] results in decreased expression of CDK4 mRNA (PMID 18636392)
- [Ozone co-treated with Chlorine] affects the expression of CDKN1A mRNA (PMID 18636392)
- [Ozone co-treated with Chlorine] results in decreased expression of CDKN2B mRNA (PMID 18636392)
- [Ozone co-treated with Chlorine] results in decreased expression of CFL1 mRNA (PMID 18636392)
- CFTR protein promotes the reaction [Cyclic AMP results in increased transport of Chlorine] (PMID 12612912)
- Nitric Oxide inhibits the reaction [CFTR protein promotes the reaction [Cyclic AMP results in increased transport of Chlorine]] (PMID 12612912)
- [Ozone co-treated with Chlorine] results in increased expression of CHRNA1 mRNA (PMID 18636392)
- [Ozone co-treated with Chlorine] results in increased expression of CHRNA4 mRNA (PMID 18636392)
- [Ozone co-treated with Chlorine] results in increased expression of CHRNB1 mRNA (PMID 18636392)
- [Ozone co-treated with Chlorine] results in increased expression of CKMT1 mRNA (PMID 18636392)
- [Ozone co-treated with Chlorine] results in decreased expression of CLU mRNA (PMID 18636392)
- [Ozone co-treated with Chlorine] results in decreased expression of CMKLR1 mRNA (PMID 18636392)
- [Ozone co-treated with Chlorine] results in decreased expression of CNN3 mRNA (PMID 18636392)
- [Ozone co-treated with Chlorine] affects the expression of CNR1 mRNA (PMID 18636392)
- [Ozone co-treated with Chlorine] affects the expression of COX8H mRNA (PMID 18636392)
- [Ozone co-treated with Chlorine] results in decreased expression of CPD mRNA (PMID 18636392)
- [Ozone co-treated with Chlorine] results in decreased expression of CPT1B mRNA (PMID 18636392)
- [Ozone co-treated with Chlorine] affects the expression of CRHR2 mRNA (PMID 18636392)
- [Ozone co-treated with Chlorine] results in decreased expression of CRK mRNA (PMID 18636392)
- [Ozone co-treated with Chlorine] affects the expression of CSF1R mRNA (PMID 18636392)
- [Ozone co-treated with Chlorine] results in increased expression of CSF3 mRNA (PMID 18636392)
- [Ozone co-treated with Chlorine] results in increased expression of CSNK1G1 mRNA (PMID 18636392)
- [Ozone co-treated with Chlorine] results in increased expression of CSRP3 mRNA (PMID 18636392)
- [Ozone co-treated with Chlorine] results in decreased expression of CTSB mRNA (PMID 18636392)
- [Ozone co-treated with Chlorine] results in decreased expression of CTSL mRNA (PMID 18636392)
- [Ozone co-treated with Chlorine] results in increased expression of CXCL10 mRNA (PMID 18636392)
- [Ozone co-treated with Chlorine] results in decreased expression of CXCR4 mRNA (PMID 18636392)
- [Ozone co-treated with Chlorine] results in increased expression of CYP11A1 mRNA (PMID 18636392)
- [Ozone co-treated with Chlorine] affects the expression of CYP19A1 mRNA (PMID 18636392)
- [Ozone co-treated with Chlorine] affects the expression of CYP2C mRNA (PMID 18636392)
- [Ozone co-treated with Chlorine] affects the expression of CYP2C23 mRNA (PMID 18636392)
- [Ozone co-treated with Chlorine] affects the expression of CYP4A3 mRNA (PMID 18636392)
- [Ozone co-treated with Chlorine] affects the expression of CYP4F4 mRNA (PMID 18636392)
- [Ozone co-treated with Chlorine] affects the expression of DDC mRNA (PMID 18636392)
- [Ozone co-treated with Chlorine] results in decreased expression of DDIT3 mRNA (PMID 18636392)
- [Ozone co-treated with Chlorine] affects the expression of DPP4 mRNA (PMID 18636392)
- [Ozone co-treated with Chlorine] affects the expression of DPP6 mRNA (PMID 18636392)
- [Ozone co-treated with Chlorine] results in increased expression of DRD1 mRNA (PMID 18636392)
- [Ozone co-treated with Chlorine] results in decreased expression of EEF2 mRNA (PMID 18636392)
- [Ozone co-treated with Chlorine] results in increased expression of EGR1 mRNA (PMID 18636392)
- [Ozone co-treated with Chlorine] results in decreased expression of EIF2S1 mRNA (PMID 18636392)
- [Ozone co-treated with Chlorine] results in decreased expression of EIF5 mRNA (PMID 18636392)
- [Ozone co-treated with Chlorine] affects the expression of F2 mRNA (PMID 18636392)
- [Ozone co-treated with Chlorine] affects the expression of FAAH mRNA (PMID 18636392)
- [Ozone co-treated with Chlorine] affects the expression of FABP1 mRNA (PMID 18636392)
- [Ozone co-treated with Chlorine] results in increased expression of FABP2 mRNA (PMID 18636392)
- [Ozone co-treated with Chlorine] results in increased expression of FABP4 mRNA (PMID 18636392)
- [Ozone co-treated with Chlorine] results in decreased expression of FABP5 mRNA (PMID 18636392)
- [Ozone co-treated with Chlorine] results in decreased expression of FAS mRNA (PMID 18636392)
- [Ozone co-treated with Chlorine] affects the expression of FGF10 mRNA (PMID 18636392)
- [Ozone co-treated with Chlorine] affects the expression of FGF2 mRNA (PMID 18636392)
- [Ozone co-treated with Chlorine] affects the expression of FGR mRNA (PMID 18636392)
- [Ozone co-treated with Chlorine] affects the expression of FOS mRNA (PMID 18636392)
- [Ozone co-treated with Chlorine] results in decreased expression of FOSL1 mRNA (PMID 18636392)
- [Ozone co-treated with Chlorine] results in increased expression of GABBR1 mRNA (PMID 18636392)
- [Ozone co-treated with Chlorine] results in increased expression of GALR1 mRNA (PMID 18636392)
- [Ozone co-treated with Chlorine] results in decreased expression of GAPDH mRNA (PMID 18636392)
- [Ozone co-treated with Chlorine] affects the expression of GCGR mRNA (PMID 18636392)
- [Ozone co-treated with Chlorine] results in decreased expression of GCLM mRNA (PMID 18636392)
- [Ozone co-treated with Chlorine] results in decreased expression of GDI1 mRNA (PMID 18636392)
- [Ozone co-treated with Chlorine] results in decreased expression of GDI2 mRNA (PMID 18636392)
- [Ozone co-treated with Chlorine] affects the expression of GHR mRNA (PMID 18636392)
- [Ozone co-treated with Chlorine] affects the expression of GIPR mRNA (PMID 18636392)
- [Ozone co-treated with Chlorine] results in decreased expression of GMFB mRNA (PMID 18636392)
- [Ozone co-treated with Chlorine] results in decreased expression of GNAI1 mRNA (PMID 18636392)
- [Ozone co-treated with Chlorine] results in decreased expression of GNAI2 mRNA (PMID 18636392)
- [Ozone co-treated with Chlorine] affects the expression of GNAO1 mRNA (PMID 18636392)
- [Ozone co-treated with Chlorine] results in decreased expression of GNAS mRNA (PMID 18636392)
- [Ozone co-treated with Chlorine] results in increased expression of GNAZ mRNA (PMID 18636392)
- [Ozone co-treated with Chlorine] results in decreased expression of GNB1 mRNA (PMID 18636392)
- [Ozone co-treated with Chlorine] affects the expression of GPX3 mRNA (PMID 18636392)
- [Ozone co-treated with Chlorine] affects the expression of GPX5 mRNA (PMID 18636392)
- [Ozone co-treated with Chlorine] results in increased expression of GRK3 mRNA (PMID 18636392)
- [Ozone co-treated with Chlorine] affects the expression of GSR mRNA (PMID 18636392)
- [Ozone co-treated with Chlorine] results in decreased expression of GSS mRNA (PMID 18636392)
- [Ozone co-treated with Chlorine] affects the expression of GSTA4 mRNA (PMID 18636392)
- [Ozone co-treated with Chlorine] affects the expression of GSTK1 mRNA (PMID 18636392)
- [Ozone co-treated with Chlorine] affects the expression of GSTM2 mRNA (PMID 18636392)
- [Ozone co-treated with Chlorine] results in decreased expression of GSTP2 mRNA (PMID 18636392)
- [Ozone co-treated with Chlorine] results in increased expression of GSTT2 mRNA (PMID 18636392)
- [Ozone co-treated with Chlorine] affects the expression of GUCY2D mRNA (PMID 18636392)
- [Ozone co-treated with Chlorine] affects the expression of HMGCS2 mRNA (PMID 18636392)
- [Ozone co-treated with Chlorine] results in increased expression of HPCAL4 mRNA (PMID 18636392)
- [Ozone co-treated with Chlorine] affects the expression of HPRT1 mRNA (PMID 18636392)
- [Ozone co-treated with Chlorine] results in decreased expression of HRAS mRNA (PMID 18636392)
- [Ozone co-treated with Chlorine] affects the expression of HSD3B mRNA (PMID 18636392)
- [Ozone co-treated with Chlorine] affects the expression of HSD3B1 mRNA (PMID 18636392)
- [Ozone co-treated with Chlorine] results in decreased expression of HSPA5 mRNA (PMID 18636392)
- [Ozone co-treated with Chlorine] results in decreased expression of HSPD1 mRNA (PMID 18636392)
- [Ozone co-treated with Chlorine] results in increased expression of HTR1F mRNA (PMID 18636392)
- [Ozone co-treated with Chlorine] results in increased expression of HTR6 mRNA (PMID 18636392)
- [Ozone co-treated with Chlorine] affects the expression of HTT mRNA (PMID 18636392)
- [Ozone co-treated with Chlorine] affects the expression of ID2 mRNA (PMID 18636392)
- [Ozone co-treated with Chlorine] affects the expression of IFNG mRNA (PMID 18636392)
- [Ozone co-treated with Chlorine] results in increased expression of IGFALS mRNA (PMID 18636392)
- [Ozone co-treated with Chlorine] affects the expression of IGFBP3 mRNA (PMID 18636392)
- [Ozone co-treated with Chlorine] results in decreased expression of IL18 mRNA (PMID 18636392)
- [Ozone co-treated with Chlorine] results in increased expression of IL1B mRNA (PMID 18636392)
- [Ozone co-treated with Chlorine] results in decreased expression of IL1RL1 mRNA (PMID 18636392)
- [Ozone co-treated with Chlorine] results in increased expression of INHBA mRNA (PMID 18636392)
- [Ozone co-treated with Chlorine] results in increased expression of INSRR mRNA (PMID 18636392)
- [Ozone co-treated with Chlorine] results in decreased expression of ITGA1 mRNA (PMID 18636392)
- [Ozone co-treated with Chlorine] results in decreased expression of ITGB1 mRNA (PMID 18636392)
- [Ozone co-treated with Chlorine] results in increased expression of ITPR3 mRNA (PMID 18636392)
- [Ozone co-treated with Chlorine] affects the expression of JUN mRNA (PMID 18636392)
- [Ozone co-treated with Chlorine] results in decreased expression of JUP mRNA (PMID 18636392)
- [Ozone co-treated with Chlorine] affects the expression of KCNA4 mRNA (PMID 18636392)
- [Ozone co-treated with Chlorine] affects the expression of KCNB1 mRNA (PMID 18636392)
- [Ozone co-treated with Chlorine] results in increased expression of KCND2 mRNA (PMID 18636392)
- [Ozone co-treated with Chlorine] results in decreased expression of KCNJ4 mRNA (PMID 18636392)
- [Ozone co-treated with Chlorine] affects the expression of KCNJ5 mRNA (PMID 18636392)
